Curated chemical-gene interactions, Comparative Toxicogenomics Database
Organism: Cavia porcellus

Interactions in context:
- the compound binds to and results in decreased activity of CYSLTR1 protein (PMID 2167983)

Compound: N-(4((6-(((cyclopentyloxy)carbonyl)amino)benzimidazol-1-yl)methyl)-3-methoxybenzoyl)benzenesulfonamide (MeSH C065550)
